SynGO synapse annotation of Psd3
Organism: Mus musculus
Type: Gene Ontology causal activity model
Rationale: Authors generated various antibodies against EFA6D (aka. EFA6R, gene PSD3) isoforms. Figure 3: biochemical fractions showed EFA6D1b/c was localized to the LP1 fraction where PSD marker protein PSD95 (DLG4) was enriched (but note that these are not highly-stringent PSD fractions) and not presynaptic marker protein synaptophysin (SYP). Conversely, synaptophysin was enriched in LP2 fractions where EFA6D1b/c was absent. Figure 8: pre-embedding immunoelectron microscopic analysis in the hippocampal CA3 region showed the pan-antibody detected EFA6D in dendritic spines, dendrites and cell body. "Notably, immunolabeling was hardly detected in the postsynaptic density of dendritic spines by either pre-embedding (Fig. 8A,B,E,F,I,J) or postembedding (data not shown) immunoelectron microscopy with anti-EFA6D1/2a-d, anti-EFA6D1/2s, or anti-panEFA6D1 antibodies. ... On the other hand, the labeling density of EFA6D1/2s was similar to that of panEFA6D1, with high density in the dendrite, spine, and cell body of CA3 pyramidal cells (Fig. 8H,L).". Experimental description: M&M: "Three male C57BL/6 mice at the 10th postnatal week (CLEA Japan, Tokyo, Japan) were used for immunoperoxidase staining, three for immunofluorescent staining, two for an immunoelectron microscopic analysis, and three for immunoblotting analysis" Antibody specificity is shown in Figure 2.

Annotated activities:
1. activity of Psd3 [cell fractionation, electron microscopy, immunodetection assay, qualitative western immunoblotting: PMID 27241101]
   occurs in: postsynapse (part of glutamatergic synapse (part of hippocampal formation)) [PMID 27241101]

Gene products: Psd3